Organism: Saccharomyces cerevisiae S288C
Source: YHTP2008, clusters from affinity purification and mass spectrometry

Subunits:
- APE2
- MKT1

Related known complex: Mtk1p-Pbp1p complex

Complex: High-throughput cluster 212